EC 2.1.1.129: inositol 4-methyltransferase (BRENDA)
Reaction: S-adenosyl-L-methionine + myo-inositol = S-adenosyl-L-homocysteine + 1D-4-O-methyl-myo-inositol
Class: Transferases > Transferring one-carbon groups > Methyltransferases
Synonyms: EC 2.1.1.134, IMT, Imt1, IMT1 protein, inositol 6-O-methyltransferase, inositol methyl transferase, m6OMT, methyltransferase, inositol 6-O, methyltransferase, inositol L-1- (Mesembryanthemum crystallinum clone Imt1 reduced), myo-inositol 4-O-methyltransferase, myo-inositol 6-O-methyltransferase, myo-inositol O-methyltransferase, PcIMT1, S-adenosyl-L-methionine:myo-inositol 6-O-methyltransferase
MetaCyc pathways: pinitol biosynthesis I

Protein in Vigna umbellata: studied in [Wanek 1995]
Natural substrates and products in Vigna umbellata: S-adenosyl-L-methionine + myo-inositol -> ? (the product 1D-4-O-methyl-myo-inositol is accumulated in response to abiotic stress) [Wanek 1995]
Substrates and products in Vigna umbellata: S-adenosyl-L-methionine + 1L-1,3,4/2,5-cyclohexanepentol -> ? (i.e. L-viburnitol) [Wanek 1995]; S-adenosyl-L-methionine + 2,4,6/3,5-pentahydroxy-cyclohexanone -> ? (i.e. myo-inosose-2) [Wanek 1995]; S-adenosyl-L-methionine + D,L-2,3,4,6/5-pentahydroxy-cyclohexanone -> ? (i.e. myo-inosose-4) [Wanek 1995]; S-adenosyl-L-methionine + myo-inositol -> S-adenosyl-L-homocysteine + 1D-4-O-methyl-myo-inositol (product: 1D-4-O-methyl-myo-inositol is accumulated in response to abiotic stresses) [Wanek 1995]
Metals and ions in Vigna umbellata: K+ (5 mM, slight stimulation) [Wanek 1995]; Na+ (5 mM, slight stimulation) [Wanek 1995]
Activators (+) in Vigna umbellata: dithiothreitol (1-20 mM, slight activation) [Wanek 1995]
Inhibitors (-) in Vigna umbellata: 1L-1,3,4/2,5-cyclohexanepentol (i.e. L-viburnitol) [Wanek 1995]; 2,2'-Anhydro-2-C-hydroxymethyl-myo-inositol [Wanek 1995]; 2,4,6/3,5-pentahydroxy-cyclohexanone (i.e. myo-inosose-2) [Wanek 1995]; Co2+ (5 mM) [Wanek 1995]; Cu2+ (5 mM) [Wanek 1995]; D,L-2,3,4,6/5-pentahydroxy-cyclohexanone (i.e. myo-inosose-4) [Wanek 1995]; EDTA (not EGTA) [Wanek 1995]; Fe2+ (5 mM) [Wanek 1995]; Mn2+ (5 mM) [Wanek 1995]; Ni2+ (5 mM) [Wanek 1995]; p-chloromercuribenzenesulfonic acid (0.02 mM) [Wanek 1995]; S-adenosyl-L-homocysteine (most potent inhibitor) [Wanek 1995]; Zn2+ (5 mM) [Wanek 1995]
KM in Vigna umbellata: 0.063 mM for S-adenosyl-L-methionine (with myo-inositol as cosubstrate) [Wanek 1995]; 0.3 mM for D,L-2,3,4,6/5-pentahydroxy-cyclohexanone [Wanek 1995]; 0.67 mM for 2,4,6/3,5-pentahydroxy-cyclohexanone [Wanek 1995]; 2.92 mM for myo-inositol [Wanek 1995]; 4.47 mM for 1-L-1,3,4/2,5-cyclohexanepentol [Wanek 1995]
Source tissue in Vigna umbellata: stem [Wanek 1995]
Subunits in Vigna umbellata: 2 * or 3 * 40300, SDS-PAGE [Wanek 1995]
Molecular weight in Vigna umbellata: 40300 Da (2 * or 3 * 40300, SDS-PAGE) [Wanek 1995]; 106200 Da (gel filtration) [Wanek 1995]
pH optimum in Vigna umbellata: 7.8 [Wanek 1995]
pH range in Vigna umbellata: 7-8.8 (about 35% of maximal activity at pH 7.0 and pH 8.8) [Wanek 1995]
Temperature optimum in Vigna umbellata: 50 °C [Wanek 1995]
Temperature range in Vigna umbellata: 30-55 °C (30°C: about 40% of maximal activity, 55°C: about 30% of maximal activity) [Wanek 1995]
pH stability in Vigna umbellata: 5.5 (3 h, at room temperature, about 45% loss of activity compared to maximal stability at pH 7.0-7.6) [Wanek 1995]; 6.5 (3 h, at room temperature, about 10% loss of activity compared to maximal stability at pH 7.0-7.6) [Wanek 1995]; 7-7.6 (3 h, at room temperature, maximal stability) [Wanek 1995]; 8 (3 h, at room temperature, about 30% loss of activity compared to maximal stability at pH 7.0-7.6) [Wanek 1995]; 9 (3 h, at room temperature, about 70% loss of activity compared to maximal stability at pH 7.0-7.6) [Wanek 1995]
Thermal stability in Vigna umbellata: 45 °C (30 min, stable up to) [Wanek 1995]; 50 °C (30 min, about 40% loss of activity) [Wanek 1995]; 60 °C (30 min, complete loss of activity) [Wanek 1995]
Stability in Vigna umbellata: activity is lost within a week, when the enzyme is frozen or kept at 4°C without glycerol [Wanek 1995]
Storage in Vigna umbellata: -30°C, 25 mM Tris-HCl, pH 7.6, 2 mM dithiothreitol, 2 mM MgCl2, 0.25 mM ammonium sulfate, 50% glycerol, half-life: 300 d [Wanek 1995]

Protein in Mesembryanthemum crystallinum: studied in [Vernon 1992, Zhu 2012]; IMT1 (P45986) [Nelson 1998, Chiera 2006]
Natural substrates and products in Mesembryanthemum crystallinum: S-adenosyl-L-methionine + myo-inositol -> ? (the enzyme catalyzes the first step in the biosynthesis of the cyclic sugar alcohol pinitol. The presence of high levels of sugar alcohols correlates with osmotolerance) [Vernon 1992]; S-adenosyl-L-methionine + myo-inositol -> S-adenosyl-L-homocysteine + 1D-4-O-methyl-myo-inositol (during normal growth IMT is repressed, after salinity stress IMT is induced. By inducing expression of IMT and increasing myo-inositol synthesis, metabolic end products accumulate, facilitating sodium sequestration and protecting photosynthesis) [Nelson 1998]; S-adenosyl-L-methionine + myo-inositol -> S-adenosyl-L-homocysteine + 1D-4-O-methyl-myo-inositol (involved in the biosynthesis of pinitol, which is important for osmotic stress response) [Chiera 2006]
Substrates and products in Mesembryanthemum crystallinum: S-adenosyl-L-methionine + myo-inositol -> S-adenosyl-L-homocysteine + 4-methyl-myo-inositol [Vernon 1992]; S-adenosyl-L-methionine + myo-inositol -> S-adenosyl-L-homocysteine + D-ononitol (product: D-ononitol is 1-D-4-O-methyl-myo-inositol) [Zhu 2012]
Function in Mesembryanthemum crystallinum: physiological function (after cold stress, the Imt1 transgenic Arabidopsis plants exhibit stronger growth than the wild type plants) [Zhu 2012]
Source tissue in Mesembryanthemum crystallinum: leaf (during normal growth IMT is repressed, after salinity stress IMT is induced) [Nelson 1998]; root (during normal growth IMT is repressed, after salinity stress IMT is induced) [Nelson 1998]
Subunits in Mesembryanthemum crystallinum: x * 40000, SDS-PAGE [Vernon 1992]; x * 40250, calculation from nucleotide sequence [Vernon 1992]
Molecular weight in Mesembryanthemum crystallinum: 40000 Da (x * 40000, SDS-PAGE) [Vernon 1992]; 40250 Da (x * 40250, calculation from nucleotide sequence) [Vernon 1992]
Thermal stability in Mesembryanthemum crystallinum: 70 °C (15 min, sensitive to heat) [Vernon 1992]
Stability in Mesembryanthemum crystallinum: sensitive to proteinase K treatment [Vernon 1992]
Cloning in Mesembryanthemum crystallinum: expression in Escherichia coli [Vernon 1992]; expressed in Glycine max [Chiera 2006]; expressed in Arabidopsis thaliana cultivar Columbia [Zhu 2012]
Names used in Mesembryanthemum crystallinum: IMT [Nelson 1998, Chiera 2006]; myo-inositol O-methyltransferase [Nelson 1998, Zhu 2012]; inositol methyl transferase [Chiera 2006]; Imt1 [Zhu 2012]

Protein in Oryza coarctata: Roxb. Tateoka [Sengupta 2008]
Natural substrates and products in Oryza coarctata: S-adenosyl-L-methionine + myo-inositol -> S-adenosyl-L-homocysteine + 1D-4-O-methyl-myo-inositol [Sengupta 2008]
Substrates and products in Oryza coarctata: S-adenosyl-L-methionine + myo-inositol -> S-adenosyl-L-homocysteine + 1D-4-O-methyl-myo-inositol (accumulation of methylated inositol in plants under salt-stress) [Sengupta 2008]
Specific activity in Oryza coarctata: proteome profile during salt-stress, up-regulation of RNA and protein expression following exposure to salinity, profiling of reaction product by gas chromatography, functional characterization of recombinant protein, regulation of pinitol synthesis pathway under different abiotic stresses, different plant species known to produce pinitol in response to stress listed, accumulation of D-pinitol via inositol is a stress-regulated pathway, presence of D-pinitol synthesizing protein/gene in a wild halophytic rice, absence in domesticated rice, adaptive feature in salt tolerance [Sengupta 2008]
Source tissue in Oryza coarctata: plantlet (abiotic stress treatment) [Sengupta 2008]
Molecular weight in Oryza coarctata: 40 kDa immunoreactive protein under stressed and unstressed conditions in wild rice, an about 60 kDa major band detected by antibodies in domesticated and in wild rice [Sengupta 2008]
Cloning in Oryza coarctata: expressed in Escherichia coli BL21DE3 PLys(S) strain, pET15b vector [Sengupta 2008]
Purification in Oryza coarctata: gel filtration and SDS-PAGE, recombinant protein [Sengupta 2008]
Names used in Oryza coarctata: PcIMT1 [Sengupta 2008]

Protein in Medicago truncatula: MTR_4g038440 (G7JTH4) [Pupel 2019]
Substrates and products in Medicago truncatula: S-adenosyl-L-methionine + myo-inositol -> S-adenosyl-L-homocysteine + D-ononitol [Pupel 2019]
Function in Medicago truncatula: physiological function (tobacco plants transformed with the IMT gene produce up to 2.38 mg of D-ononitol per gram dry weight of leaves. Introduction of IMT, OEPA displaying NAD+-dependent D-ononitol dehydrogenase activity, and OEPB having NADP+-dependent D-pinitol dehydrogenase activity into tobacco plants results in production of D-ononitol and D-pinitol in transformants) [Pupel 2019]
Subunits in Medicago truncatula: x * 41360, calculated from sequence [Pupel 2019]
Cloning in Medicago truncatula: expression in Escherichia coli [Pupel 2019]
Names used in Medicago truncatula: 11446905 [Pupel 2019]; IMT [Pupel 2019]

Protein in no activity in Oryza sativa: studied in [Sengupta 2008]

References:
[Vernon 1992] Vernon, D.M.; Bohnert, H.J. A novel methyl transferase induced by osmotic stress in the facultative halophyte Mesembryanthemum crystallinum (1992), EMBO J., 11, 2077-2085.
[Wanek 1995] Wanek, W.; Richter, A. Purification and characterization of myo-inositol 6-O-methyltransferase from Vigna umbellata Ohwi et Ohashi (1995), Planta, 197, 427-434.
[Nelson 1998] Nelson, D.E.; Rammesmayer, G.; Bohnert, H.J. Regulation of cell-specific inositol metabolism and transport in plant salinity tolerance (1998), Plant Cell, 10, 753-764.
[Chiera 2006] Chiera, J.M.; Streeter, J.G.; Finer, J.J. Ononitol and pinitol production in transgenic soybean containing the inositol methyl transferase gene from Mesembryanthemum crystallinum (2006), Plant Sci., 171, 647-654.
[Sengupta 2008] Sengupta, S.; Patra, B.; Ray, S.; Majumder, A.L. Inositol methyl tranferase from a halophytic wild rice, Porteresia coarctata Roxb. (Tateoka): regulation of pinitol synthesis under abiotic stress (2008), Plant Cell Environ., 31, 1442-1459.
[Zhu 2012] Zhu, B.; Peng, R.; Xiong, A.; Xu, J.; Fu, X.; Zhao, W.; Jin, X.; Meng, X.; Gao, J.; Cai, R.; Yao, Q. Transformation with a gene for myo-inositol O-methyltransferase enhances the cold tolerance of Arabidopsis thaliana (2012), Biol. Plant., 56, 135-139.
[Pupel 2019] Pupel, P.; Szablinska-Piernik, J.; Lahuta, L.B. Two-step D-ononitol epimerization pathway in Medicago truncatula (2019), Plant J., 100, 237-250 .